MNXR159927: Short O-antigen polysaccharide consisting of 15 repeat units group O:3 10 to lipopolysaccharide ligase

Reaction: Periplasmic lipopolysaccharide group O:3 10 with a short O antigen polysaccharide + undecaprenyl diphosphate = Periplasmic O antigen group O:3 10 polysaccharide with a short chain length (15 repeat units) + Core oligosaccharide lipid A
Not balanced or not checked.
Compounds:
- Periplasmic lipopolysaccharide group O:3 10 with a short O antigen polysaccharide (MNXM1092121; biggM:LPS3_10_ST)
- undecaprenyl diphosphate (MNXM1364680; chebi:53042), C55H92O7P2, charge 0, SMILES CC(C)=CCCC(C)=CCCC(C)=CCCC(C)=CCCC(C)=CCCC(C)=CCCC(C)=CCCC(C)=CCCC(C)=CCCC(C)=CCCC(C)=CCOP(=O)(O)OP(=O)(O)O
- Periplasmic O antigen group O:3 10 polysaccharide with a short chain length (15 repeat units) (MNXM1092329; biggM:OA3_10_ST)
- Core oligosaccharide lipid A (MNXM47647; biggM:colipa), C176H307N2O100P4, charge -7, SMILES CCCCCCCCCCCCCC(=O)OC(CCCCCCCCCCC)CC(=O)OC1C(NC(=O)CC(CCCCCCCCCCC)OC(=O)CCCCCCCCCCC)C(OCC2OC(OP(=O)([O-])O)C(NC(=O)CC(O)CCCCCCCCCCC)C(OC(=O)CC(O)CCCCCCCCCCC)C2O)OC(COC2(C(=O)[O-])CC(OC3(C(=O)[O-])CC(OC4(C(=O)[O-])CC(O)C(O)C(C(O)CO)O4)C(OC4OC(C)C(O)C(O)C4O)C(C(O)CO)O3)C(OC3OC(C(O)CO)C(OP(=O)([O-])O)C(OC4OC(C(O)COC5OC(C(O)CO)C(O)C(O)C5O)C(OP(=O)([O-])O)C(OC5OC(COC6OC(CO)C(O)C(O)C6O)C(O)C(OC6OC(CO)C(O)C(O)C6OC6OC(COC7OC(C(O)CO)C(O)C(O)C7O)C(O)C(O)C6O)C5O)C4O)C3O)C(C(O)CO)O2)C1OP(=O)([O-])O

The same reaction in each source database:
- BiGG OA3_10LST (Short O-antigen polysaccharide consisting of 15 repeat units group O:3 10 to lipopolysaccharide ligase): H+ + Undecaprenyl diphosphate + Periplasmic lipopolysaccharide group O:3 10 with a short O antigen polysaccharide = Core oligosaccharide lipid A + Periplasmic O antigen group O:3 10 polysaccharide with a short chain length (15 repeat units)
